Characterization of Phosphofructokinase Activity in Mycobacterium tuberculosis Reveals That a Functional Glycolytic Carbon Flow Is Necessary to Limit the Accumulation of Toxic Metabolic Intermediates under Hypoxia
Characterization of Phosphofructokinase Activity in Mycobacterium tuberculosis Reveals That a Functional Glycolytic Carbon Flow Is Necessary to Limit the Accumulation of Toxic Metabolic Intermediates under Hypoxia. Wai Yee Phong, et al. PLoS One. 2013;8(2):e56037. PMC3567006, F1

Key committing step of glycolysis is catalyzed by pfkA/pfkB.

Automatic matches of the figure's words to Homo sapiens gene names (unchecked): PFKL, PFKM, PAEP, PREP, PTPN22
